Organism: Streptomyces coelicolor A3(2)
Source: Abasy Atlas

Activated targets (1):
- SCO3288: strong evidence

Regulon: SCO3291 regulon
